Reaction catalysed:
- Hydrolysis of proteins with broad specificity for peptide bonds, and a preference for a large uncharged residue in P1. Hydrolyzes peptide amides
Cofactors recorded on its proteins: Ca(2+) (15)

Swiss-Prot proteins (23 in 17 organisms):
- Bacillus amyloliquefaciens (Bacillus velezensis): apr (P00782)
- Bacillus licheniformis: subC (P00780), apr (P00781)
- Bacillus pumilus (Bacillus mesentericus): apr (P07518)
- Bacillus sp. (strain TA39): sub1 (P28842)
- Bacillus subtilis (strain 168): aprE (P04189)
- Bacillus subtilis subsp. amylosacchariticus: apr (P00783)
- Bacillus subtilis subsp. natto: aprN (P35835)
- Geobacillus stearothermophilus (Bacillus stearothermophilus): aprJ (P29142)
- Lederbergia lenta (Bacillus lentus): P29599, P29600
- Plasmodium berghei (strain Anka): PIMMS2 (A0A509AKI1), SUB1 (A0A509AM03)
- Plasmodium falciparum: SUB1 (O61142), SUB2 (O97364)
- Plasmodium falciparum (isolate 3D7): SUB1 (Q8I0V0), SUB2 (Q8IHZ5), SUB3 (Q8I430)
- Plasmodium falciparum (isolate NF54): SUB1 (W7K9M0)
- Plasmodium falciparum (isolate Palo Alto / Uganda): SUB2 (Q9Y008)
- Plasmodium vivax: sub1 (E6Y8B9)
- Thermococcus kodakarensis (strain ATCC BAA-918 / JCM 12380 / KOD1) (Pyrococcus kodakaraensis (strain KOD1)): TK1689 (Q5JIZ5)
- Yarrowia lipolytica (strain CLIB 122 / E 150) (Yeast) (Candida lipolytica): XPR2 (P09230)

This is EC 3.4.21.62, subtilisin.
Class: Hydrolases (EC 3.-.-.-) > Acting on peptide bonds (peptidases) (EC 3.4.-.-) > Serine endopeptidases (EC 3.4.21.-)
Comments:
- Subtilisin is a serine endopeptidase that evolved independently of chymotrypsin.
- It contains no cysteine residues (although these are found in homologous enzymes).
- Species variants include subtilisin BPN' (also subtilisin B, subtilopeptidase C, nagarse, nagarse proteinase, subtilisin Novo, bacterial proteinase Novo) and subtilisin Carlsberg (subtilisin A, subtilopeptidase A, alcalase Novo).
- Similar enzymes are produced by various Bacillus subtilis strains and other Bacillus species.
- Belongs to peptidase family S8.
- Formerly EC 3.4.4.16 and EC 3.4.21.14.
